MNXR181817: aldehyde dehydrogenase [NAD(P)+]

Reaction: pyruvate + NADPH = NADP(+) + (R)-lactaldehyde + H2O
Not balanced or not checked.
Compounds:
- pyruvate (MNXM23; chebi:15361), C3H3O3, charge -1, SMILES CC(=O)C(=O)[O-]
- NADPH (MNXM738702; chebi:57783), C21H26N7O17P3, charge -4, SMILES NC(=O)C1=CN([C@@H]2O[C@H](COP(=O)([O-])OP(=O)([O-])OC[C@H]3O[C@@H](N4C=NC5=C4N=CN=C5N)[C@H](OP(=O)([O-])[O-])[C@@H]3O)[C@@H](O)[C@H]2O)C=CC1
- NADP(+) (MNXM5; chebi:58349), C21H25N7O17P3, charge -3, SMILES NC(=O)C1=CC=C[N+]([C@@H]2O[C@H](COP(=O)([O-])OP(=O)([O-])OC[C@H]3O[C@@H](N4C=NC5=C4N=CN=C5N)[C@H](OP(=O)([O-])[O-])[C@@H]3O)[C@@H](O)[C@H]2O)=C1
- (R)-lactaldehyde (MNXM909; chebi:17167), C3H6O2, charge 0, SMILES C[C@@H](O)C=O
- H2O (WATER; mnx:WATER), H2O, charge 0, SMILES [H]O[H]
EC numbers: 1.2.1.5 (aldehyde dehydrogenase [NAD(P)(+)])

The same reaction in each source database:
- ModelSEED rxn36501 (aldehyde dehydrogenase [NAD(P)+]; ALDEHYDE-DEHYDROGENASE-NADORNOP+-RXN.c.metaexp.CPD-358_NADP_NADPH_PYRUVATE; ALDH; aldehyde:NAD(P)+ oxidoreductase): H2O + NADP + D-Lactaldehyde = NADPH + Pyruvate + 4 H+
